# hsa-miR-216a-5p

Organism: Mus musculus
Source: miRTarBase
Content: experimentally tested microRNA to target interactions; genes are those of the organism named

Weak evidence from HITS-CLIP聽, PMID 24038734 (1):
- Tecpr2 (tectonin beta-propeller repeat containing 2)
